Hydrogen sulfide biosynthesis in Hahella chejuensis (strain KCTC 2396)

Class: Sulfur metabolism

Sub-pathway: sulfite from sulfate
Step 1 of 3: Sulfate adenylyltransferase subunit 2, gene cysD (HCH_05342), UniProt Q2SBG0, EC 2.7.7.4
  sulfate + ATP + H(+) = adenosine 5'-phosphosulfate + diphosphate [RHEA:18133]
  Evidence for the pathway: by sequence model
